Reaction: 4-Hydroxy-4-methyl-2-oxoglutarate <-> 2 Pyruvate (SABIO-RK)

Pseudomonas putida: 4-hydroxy-4-methyl-2-oxoglutarate aldolase (EC 4.1.3.17), Pput_1361 (A5W059). Source: Structural and kinetic characterization of 4-hydroxy-4-methyl-2-oxoglutarate/4-carboxy-4-hydroxy-2-oxoadipate aldolase, a protocatechuate degradation enzyme evolutionarily convergent with the HpaI and DmpG pyruvate aldolases (PMID 20843800).
  4-Hydroxy-4-methyl-2-oxoglutarate => Pyruvate; cofactor Mg2+; rate law Michaelis-Menten; recombinant; pH 8, 25 °C; kcat/Km(4-Hydroxy-4-methyl-2-oxoglutarate) 7.4e+04 M^-1 s^-1, concentration(4-Hydroxy-4-methyl-2-oxoglutarate) 0 to 0.002 M, concentration(Mg2+) 0.001 M, kcat 19.3 ± 0.9 s^-1, Km(4-Hydroxy-4-methyl-2-oxoglutarate) 0.00026 ± 2e-05 M
  4-Hydroxy-4-methyl-2-oxoglutarate => Pyruvate; cofactor Mn2+; rate law Michaelis-Menten; recombinant; pH 8, 25 °C; concentration(4-Hydroxy-4-methyl-2-oxoglutarate) 0 to 0.002 M, Km(4-Hydroxy-4-methyl-2-oxoglutarate) 2.2e-05 ± 1e-06 M, concentration(Mn2+) 0.001 M, kcat/Km(4-Hydroxy-4-methyl-2-oxoglutarate) 6.2e+05 M^-1 s^-1, kcat 13.7 ± 0.2 s^-1
  4-Hydroxy-4-methyl-2-oxoglutarate => Pyruvate; inhibited by Oxalate; cofactor Mg2+; rate law Competitive inhibition; recombinant; pH 8, 25 °C; concentration(Oxalate) 0 to 0.0001 M, Ki(Oxalate) 5e-06 ± 3e-07 M, concentration(4-Hydroxy-4-methyl-2-oxoglutarate) 0.0002 to 0.004 M, concentration(Mg2+) 0.001 M
  4-Hydroxy-4-methyl-2-oxoglutarate => Pyruvate; inhibited by Oxalate; cofactor Mn2+; rate law Competitive inhibition; recombinant; pH 8, 25 °C; concentration(Oxalate) 0 to 1e-05 M, concentration(Pyruvate) 5e-05 to 0.005 M, Ki(Oxalate) 1.7e-06 ± 1e-07 M, concentration(Mn2+) 0.001 M
  4-Hydroxy-4-methyl-2-oxoglutarate => Pyruvate; cofactor Mg2+